manganese sulfate
Mus musculus, Comparative Toxicogenomics Database, MeSH C039798

Manganese sulfate results in increased expression of protein:
- Il6, Tnf (PMID 15601679)

Interactions in context:
- Lipopolysaccharides promotes the reaction [manganese sulfate results in increased expression of IL6 protein] (PMID 15601679)
- manganese sulfate promotes the reaction [Lipopolysaccharides results in increased expression of IL6 protein] (PMID 15601679)
- Lipopolysaccharides promotes the reaction [manganese sulfate results in increased expression of TNF protein] (PMID 15601679)
- manganese sulfate promotes the reaction [Lipopolysaccharides results in increased expression of TNF protein] (PMID 15601679)
